Relations of Homo sapiens PRKACB-DT in Comparative Toxicogenomics Database, through Pathway Commons

PRKACB-DT is affected by S-(1,2-dichlorovinyl)-L-cysteine [PMID 35811015]; lipopolysaccharide [PMID 35811015].